INADL: innate immunity interactions
Curated in InnateDB. Organism: Homo sapiens.

TSC1 interacts with INADL (physical association). coimmunoprecipitation, epithelial cell, colorectal adenocarcinoma cell line, PMID 17234746
TSC2 interacts with INADL (physical association). two hybrid, PMID 17234746; coimmunoprecipitation, epithelial cell, colorectal adenocarcinoma cell line, PMID 17234746; pull down, fibroblast, kidney, PMID 17234746